Candidate Homo sapiens genes, from OCR of the figure and alias matching: GPR142, ACE2, SLC6A19, SLC15A1, SLC3A2, SLC7A5, SLC7A8, SLC16A10, MTOR, SLC15A2, ATG13, ULK1, TPH1, TPH2, IDO1

Caption: Tryptophan homeostasis overview. The figure represents the main checkpoints of tryptophan homeostasis from food intake to elimination. The steps increasing the systemic concentration of tryptophan are depicted in red and the steps decreasing tryptophan, in blue. Entry of tryptophan in the systemic circulation is first conditioned by intestinal absorption through polarized cells (left side), optimized to get a maximum of dietary tryptophan. Once absorbed, the tryptophan contained in the portal vein is filtered by the liver and mainly metabolized by TDO (center), before entering in the systemic circulation. High amino-acid levels and postprandial hormones activate the mTOR pathway in muscles and peripheral tissues (top), stimulating protein synthesis and amino-acid storage. When amino-acid levels are low, inactivation of mTOR slows down translation and induces protein autophagy, which contributes to amino-acid saving and release. A small percentage of tryptophan is metabolized in serotonin by TPH1/2 and in kynurenine by IDO1 in peripheral tissues (right side). Almost all the tryptophan present in the glomerular ultrafiltrate is actively reabsorbed by polarized cells of the proximal renal tubules (bottom). Excess circulating tryptophan is filtered by hepatocytes and degraded by TDO (center).
Paper: Systemic tryptophan homeostasis. Simon Klaessens, et al. Front Mol Biosci. 2022;9:897929. PMC9515494, F8
Pathway figure: Systemic tryptophan homeostasis
